microRNA: hsa-miR-3616-3p
Species: Homo sapiens
Database: miRTarBase
Content: experimentally tested microRNA to target interactions; genes are those of the organism named

Weak evidence from HITS-CLIP, PMID 19536157 (1):
SNX12

Weak evidence from HITS-CLIP, PMID 23313552 (3):
DCUN1D5, MTA1, SRCAP

Weak evidence from HITS-CLIP, PMID 23824327 (4):
- ANAPC1 (anaphase promoting complex subunit 1)
- PMEPA1 (prostate transmembrane protein, androgen induced 1)
- XKR4 (XK related 4)
- IQSEC1 (IQ motif and Sec7 domain ArfGEF 1)

Weak evidence from HITS-CLIP, PMID 28735896 (1):
ADCY5

Weak evidence from PAR-CLIP, PMID 20371350 (8):
BCL2L12, AURKA, ZNF282, SLC6A9, OGT, VAV3, GREM2, SESN3

Weak evidence from PAR-CLIP, PMID 21572407 (4):
- ARHGAP12 (Rho GTPase activating protein 12)
- CCND2 (cyclin D2)
- KLHL15 (kelch like family member 15)
- PPP1R12A (protein phosphatase 1 regulatory subunit 12A)

Weak evidence from PAR-CLIP, PMID 22012620 (3):
- CRIPTO3 (cripto, EGF-CFC family member 3)
- NOX5 (NADPH oxidase 5)
- PUM2 (pumilio RNA binding family member 2)

Weak evidence from PAR-CLIP, PMID 22100165 (3):
- CASTOR2 (cytosolic arginine sensor for mTORC1 subunit 2)
- CHST15 (carbohydrate sulfotransferase 15)
- AGO1 (argonaute RISC component 1)

Weak evidence from PAR-CLIP, PMID 23446348 (3):
- ARPP19 (cAMP regulated phosphoprotein 19)
- CDKN1B (cyclin dependent kinase inhibitor 1B)
- ZNF223 (zinc finger protein 223)

Weak evidence from PAR-CLIP, PMID 23592263 (34):
ARF1, ATXN7L3B, BCL7B, CBX5, DCX, EFNB1, EIF5AL1, ELOVL1, ENTPD7, HOXC4, KMT2D, LDOC1, MIDN, MLEC, NEUROD2, NOC2L, PHYHIP, PIM2, POTEG, POTEM, PPM1L, RALGAPA2, REEP5, RNF111, RPS24,
SDC2, SLC47A1, SSTR1, SUV39H1, TMEM91, TMPRSS5, UPK2, ZFAND2B, ZSWIM4

Weak evidence from PAR-CLIP, PMID 23708386 (1):
- IFFO2 (intermediate filament family orphan 2)

Weak evidence from PAR-CLIP, PMID 24398324 (1):
- ATG9A (autophagy related 9A)

Weak evidence from PAR-CLIP, PMID 26701625 (31):
- AGO2 (argonaute RISC catalytic component 2)
- CACNA1H (calcium voltage-gated channel subunit alpha1 H)
- CALM3 (calmodulin 3)
- CDKN1A (cyclin dependent kinase inhibitor 1A)
- E2F6 (E2F transcription factor 6)
- EIF5A (eukaryotic translation initiation factor 5A)
- FKBP8 (FKBP prolyl isomerase 8)
- GAN (gigaxonin)
- HDGF (heparin binding growth factor)
- HIC2 (HIC ZBTB transcriptional repressor 2)
- KHSRP (KH-type splicing regulatory protein)
- LDB1 (LIM domain binding 1)
- LUZP1 (leucine zipper protein 1)
- MLLT1 (MLLT1 super elongation complex subunit)
- NCLN (nicalin)
- NFE2L1 (NFE2 like bZIP transcription factor 1)
- NFIC (nuclear factor I C)
- NPLOC4 (NPL4 homolog, ubiquitin recognition factor)
- NR1H2 (nuclear receptor subfamily 1 group H member 2)
- NUMBL (NUMB like endocytic adaptor protein)
- PLAGL2 (PLAG1 like zinc finger 2)
- PLK1 (polo like kinase 1)
- PRSS8 (serine protease 8)
- REEP4 (receptor accessory protein 4)
- SLC16A3 (solute carrier family 16 member 3)
- SOCS7 (suppressor of cytokine signaling 7)
- SOWAHC (sosondowah ankyrin repeat domain family member C)
- TM9SF4 (transmembrane 9 superfamily member 4)
- TMEM214 (transmembrane protein 214)
- TNPO2 (transportin 2)
- TPI1 (triosephosphate isomerase 1)

Weak evidence from PAR-CLIP, PMID 27292025 (5):
NUDT3, SELENON, CBARP, BACE2, DRG1
